Organism: Clostridium butyricum 5521
Source: RegPrecise 3
Regulator type: RNA regulatory element
Size: 1 genes in 1 operons
Method: comparative genomics reconstruction; positions are relative to the first gene's start codon

Regulated operons:
- serS. Element: AATAGGCGTTATTAT... at -293 (score 80.5). Genes: serS (CBY_1480): Seryl-tRNA synthetase (EC 6.1.1.11).

Regulon: T-box(Ser) regulon
Biological process: Amino acid metabolism
Effector: Ser-tRNA
Regulator family: RF00230
Regulog: T-box(Ser) - Clostridiaceae
